Cerk (MGI:MGI:2386052)
Organism: Mus musculus
Type: Gene Ontology causal activity model

Annotated activities:
- Cerk has ceramide kinase activity [sequence orthology: PMID 11956206]
- Cerk acts causally upstream of or within ceramide metabolic process [sequence orthology: PMID 11956206]
Other statements:
- Cerk (located in membrane) [sequence orthology: PMID 11956206]
- Cerk (located in mitochondrion) [high throughput direct assay: PMID 18614015]